Selenocysteinyl-tRNA(Sec) biosynthesis in Syntrophobacter fumaroxidans (strain DSM 10017 / MPOB)

Class: Aminoacyl-tRNA biosynthesis

Sub-pathway: L-seryl-tRNA(Sec) from L-serine and tRNA(Sec)
Step 1 of 1: Serine--tRNA ligase, gene serS (Sfum_1424), UniProt A0LI63, EC 6.1.1.11
  tRNA(Ser) + L-serine + ATP = L-seryl-tRNA(Ser) + AMP + diphosphate + H(+) [RHEA:12292]
  tRNA(Sec) + L-serine + ATP = L-seryl-tRNA(Sec) + AMP + diphosphate + H(+) [RHEA:42580]
  Location: Cytoplasm
  Function: Catalyzes the attachment of serine to tRNA(Ser). Is also able to aminoacylate tRNA(Sec) with serine, to form the misacylated tRNA L-seryl-tRNA(Sec), which will be further converted into selenocysteinyl-tRNA(Sec).
  Evidence for the pathway: by sequence model
